Reaction: S-adenosyl-L-homocysteine (MNXM1102167) + H(+) (MNXM1) + (S)-N-Methylsalsolinol (MNXM31861) = S-adenosyl-L-methionine (MNXM1363767) + (S)-salsolinol (MNXM9366)
Mass and charge balanced.
Compounds:
- S-adenosyl-L-homocysteine (MNXM1102167; chebi:57856), C14H20N6O5S, charge 0, SMILES NC1=NC=NC2=C1N=CN2[C@@H]1O[C@H](CSCC[C@H]([NH3+])C(=O)[O-])[C@@H](O)[C@H]1O
- H(+) (MNXM1; mnx:PROTON), H, charge 1, SMILES [H+]
- (S)-N-Methylsalsolinol (MNXM31861; chebi:88540), C11H15NO2, charge 0, SMILES C[C@H]1C2=C(C=C(O)C(O)=C2)CCN1C
- S-adenosyl-L-methionine (MNXM1363767; chebi:59789), C15H23N6O5S, charge 1, SMILES C[S+](CC[C@H]([NH3+])C(=O)[O-])C[C@H]1O[C@@H](N2C=NC3=C2N=CN=C3N)[C@H](O)[C@@H]1O
- (S)-salsolinol (MNXM9366; chebi:113), C10H13NO2, charge 0, SMILES C[C@@H]1NCCC2=C1C=C(O)C(O)=C2

The same reaction in each source database:
- BiGG: S-Adenosyl-L-homocysteine + H+ + N-methylsalsolinol = S-Adenosyl-L-methionine + (-)-Salsolinol
- VMH: S-Adenosyl-L-methionine + (-)-Salsolinol => h + S-Adenosyl-L-homocysteine + N-methylsalsolinol

Names: Catechol O-Methyltransferase

Source identifiers: BiGG RE1923C, VMH RE1923C
MetaNetX MNXR103578
